MNXR134214: reaction in the MetaNetX namespace

Reaction: glycine (MNXM29) = hydrogen cyanide (MNXM727657)
Not balanced or not checked.

The same reaction in each source database:
- ModelSEED rxn00277: Glycine = HCN
